Methyl Methanesulfonate (part 2 of 2)
Homo sapiens, Comparative Toxicogenomics Database, MeSH D008741

- DDN, DDR2, DDX10, DDX17, DDX18, DDX21, DDX3Y, DDX5, DENND3, DEPDC1, DEPDC1B, DESI1, DFFA, DGAT2, DGKE, DHCR24, DHCR7, DHODH, DHPS, DICER1, DIMT1, DIPK1A, DKC1, DLAT, DLD, DLGAP1, DMAC1, DMKN, DNAAF2, DNAI3, DNAJC10, DNAJC11, DNASE1L3, DNPH1, DOCK10, DPAGT1, DPH2, DPH6, DPP4, DPP7, DPYD, DTD1, DTD2, DUS2, DUSP22, DYRK2, E2F5, EBNA1BP2, EBP, EBPL, ECE2, EEF1AKMT2, EEF1E1, EEF2K, EEIG2, EFCAB3, EFHD2, EGLN1, EHBP1, EHBP1L1, EHD4, EIF1AX, EIF2S3, EIF3B, EIF4A1, EIF4A2, EIF4E, EIF4E2, EIF4G1, EIF5A, EIF5B, ELK4, ELMO1, ELOA, ELOVL6, ELP2, EMILIN1, EMP3, ENDOD1, ENO1, ENSA, ENTPD1, ENTREP3, ENY2, EOMES, EPB41L2, EPB41L4B, EPHA3, EPHB1, EPOP, ERG28, ERGIC1, ERICH3, ERMP1, ERO1A, ESD, ETF1, ETS1, EVI2A, EVI2B, EXOSC2, EXOSC4, EXOSC5, EXOSC7, EXTL2, FABP5, FADS2, FAM117B, FAM120A, FAM135A, FAM162A, FAM20B, MIMS1, FAM216A, FAM217B, FAM78A, FAM81A, FAM85A, FAM86B1, TSLIG3A, TSLIG3B, FANCF, FAR1, FAR2, FARSB, FASN, FASTKD3, FBXL4, FBXO11, FBXO41, FCAMR, FCER2, FCGR2B, FCRL2, FCRLB, FDFT1, FDPS, FDXACB1, FFAR2, FGFR1OP2, FHOD3, FILIP1, FJX1, FKBP4, FLAD1, FLI1, FLT1, FNBP1, FOXP2, FRMD4A (PMID 23649840)
- FRY, FTSJ1, FUT4, FUT8, FXN, G3BP1, GALNT1, GALNT12, GALNT6, GALNT7, GART, GAS2, GATAD2A, GATD3, GATM, GBP4, GBP6, GCNT2, GCSH, GDF11, GEMIN4, GEMIN5, GEMIN7, GEMIN8, GFM1, GHR, GIMAP8, GLCCI1, GLDC, GLRX5, GLS, GM2A, GMDS, GMPS, GNA12, GNAZ, GNB1L, GNG7, GNL3, GNL3L, GNPNAT1, GOLM1, GOSR2, GPI, GPM6B, GPR160, GPR174, GPR18, GPR183, GPR63, GPR65, GRAMD1B, GRAP2, GRHPR, GRIN2A, GRPEL1, GRSF1, GSPT1, GTF3C2, GTF3C4, GTPBP6, GYPC, HBB, HBD, HDAC4, HDAC9, HDDC2, HDGF, HDHD5, HEATR1, HEATR3, HECW2, HEG1, HEPH, HGH1, HHLA2, HIBADH, HIPK2, HIRA, HIVEP3, HK2, HLA-DMA, HLA-DMB, HLA-DPA1, HLA-DPB1, HLA-DPB2, HLA-DQB1, HLA-DRA, HLA-DRB4, HMBS, HMGA1, HMGA2, HMGB1, HMGCR, HMGCS1, HMGN4, HNF1B, HNF4G, HNRNPA2B1, HNRNPA3, HNRNPC, HNRNPD, HNRNPDL, HNRNPH1, HNRNPH3, HNRNPR, HNRNPU, HOMER1, HPDL, HSH2D, HSP90AB1, HSP90B1, HSPA14, HSPA4, HSPA8, HSPD1, HSPE1, HTR6, HVCN1, IARS1, IARS2, ICAM2, IDH1, IDH3A, IDI1, IFIT1, IFIT5, IFITM1, IFITM2, IFNAR2, IFNGR1, IFRD2, IGF1, IGF2BP3, IGHG1, IGHM, IGKC, IGKV4-1, IKZF1, IKZF2, IL10, IL12A, IL15RA, IL16, IL17RB, IL18R1, IL1R2, IL2RB, IL6, IL6R (PMID 23649840)
- IL7, ILF3, IMMP2L, IMP3, IMP4, IMPDH1, INAVA, ING5, INSIG1, INSIG2, INTS10, INTS13, INTS5, IPO4, IPO5, IPO7, IQGAP2, IQSEC1, IRAK3, IRF2, IRF2BP2, IRF2BPL, IRF4, ISG20, ITGA4, ITGAL, ITGB1, ITGB1BP2, ITGB2, ITGB3, ITGB7, ITGB8, ITPR2, IVD, IZUMO4, JAKMIP2, JARID2, JCHAIN, JDP2, JKAMP, JPT1, JRK, KAT8, KAZN, KCMF1, KCNAB2, KCNMB1, KCNN4, KCNQ5, KCTD15, KCTD20, KCTD3, KDELR2, KDM1A, KICS2, KIF14, KLC1, KLF12, KLF13, KLHL14, KLHL29, KLHL5, KNSTRN, KPNA2, KPNA3, KPNB1, KTN1, KYAT1, L3MBTL3, LACTB, LAIR2, LAMB1, LARP1, LARP1B, LARS1, LAT2, LBHD1, LBR, LCP2, LDAH, LDHA, LDLR, LDLRAP1, LEO1, LETM1, LGR4, LIG3, LILRB1, LIMA1, LIN28B, LIN7A, LINC03040, LIX1L, LMAN1, LMBR1, LONRF1, LPCAT1, LPCAT4, LPGAT1, LRBA, LRIG1, LRP8, LRPPRC, LRRC31, LRRC8C, LRRC8D, LRRFIP1, LSM10, LSM14A, LSS, LTO1, LTV1, LY6E, LY75, LY86, LYAR, LYN, LYRM4, LYRM7, LZTFL1, MACC1, MACIR, MACROH2A1, MAK16, MALSU1, MAML2, MANEA, MAP3K5, MAP3K8, MAP4, MAP4K1, MAP6D1, MAP7D3, MAPK12, MAPK6, MARCKS, MARS1, MARS2, MARVELD2, MAT2A, MATR3, MAVS, MB21D2, MBD2, MBLAC2, MBP, MCCC2, MCOLN2, MCRIP2, MCTP1 (PMID 23649840)
- MDH2, MDN1, ME2, MED11, MEF2C, MEF2D, MELTF, MEOX1, MESD, METAP1, METAP1D, METRN, METTL1, METTL26, METTL3, METTL5, MFNG, MGAT2, MGLL, MGST1, MICOS13, MID1, MIEF1, MIOS, MLEC, MLH3, MLKL, MLLT3, MLX, MMAA, MMAB, MMACHC, MMD, MOB1A, MPI, MREG, MRPL12, MRPL14, MRPL19, MRPL24, MRPL34, MRPL35, MRPL4, MRPL42, MRPL50, MRPL57, MRPS12, MRPS16, MRPS25, MRPS27, MRPS34, MRTO4, MS4A1, MSC, MSL1, MSMO1, MSR1, MSRB1, MTAP, MTDH, MTHFD1, MTHFD1L, MTHFD2L, MTMR4, MTREX, MVD, MX2, MYB, MYBBP1A, MYCBP, MYL12A, MYO1D, MYO3B, MZB1, NAA15, NAA50, NACA, NADK2, NAGA, NAP1L1, NAPSB, NARS2, NAT10, NAXE, NCALD, NCAPH, NCBP1, NCK1, NUCLEOLIN, NCLN, NDC1, NDUFA3, NDUFAF3, NDUFAF4, NDUFB10, NDUFS7, NDUFV2, NEK6, NEXN, NFE2L3, NFYA, NHP2, NHSL1, NIF3L1, NIN, NINJ2, NIP7, NIPSNAP2, NKIRAS1, NKRF, NLN, NLRP7, NME3, NME4, NOL10, NOL6, NOL7, NOLC1, NOP16, NPM1, NPM3, NR2F1, NR2F2, NRARP, NREP, NRN1, NRROS, NSDHL, NSUN2, NTM, NUCKS1, NUDCD1, NUDCD2, NUDT13, NUDT3, NUFIP2, NUP35, NUP62, NUP88, NUS1, NUS1P3, OAS2, ODC1, OGDH, OGFOD3, OGT, OMA1, OPA1, OPA3, ORAI2 (PMID 23649840)
- ORC2, OTP, P2RX5, P2RY10, P2RY8, PABIR2, PABPC4, PAGR1, PAICS, PAK1IP1, PAK2, PALS2, PAM, PANK3, PAPOLA, PAQR8, PARP1, PARVB, PBX1, PBX2, PCCB, PCID2, PCIF1, PCYT2, PDAP1, PDCD11, PDCD2L, PDE3B, PDE4A, PDHA1, PDHB, PDIA6, PDK1, PDP2, PEBP1, PECR, PEG10, PEMT, PEX5L, PFAS, PFKFB3, PFKFB4, PFKM, PFKP, PFN1, PGAM1, PGAM5, PGK1, PGM1, PGP, PHB1, PHF14, PHF23, PIEZO2, PIF1, PIGM, PIK3CA, PIK3CD, PIK3R5, PITPNC1, PLA2G4A, PLCB1, PLD1, PLEKHA2, PLEKHO1, PLGRKT, PLOD2, PLPPR1, PLXNA1, PLXNC1, PM20D2, PMPCA, PMS1, PNKD, PNO1, PNOC, PNPT1, POFUT3, POFUT4, POGK, POLR1B, POLR1F, POLR1G, POLR3B, POLR3E, POLR3G, POLR3H, POLRMT, PON2, POTEKP, POU2AF1, POU2F1, PPA2, PPAN, PPAT, PPIA, PPIF, PPM1B, PPM1H, PPM1K, PPP1CB, PPP1CC, PPP1R14B, PPP3CB, PPRC1, PPTC7, PRDX3, PRDX4, PREP, PREX1, PRICKLE1, PRKCB, PRLR, PRMT1, PRMT3, PRMT6, PRP4K, PRPF31, PRR11, PRRX1, PRTFDC1, PSMA2, PSMD12, PSME3, PSMG4, PSRC1, PTCD2, PTCD3, PTDSS1, PTER, PTGER4, PTGFRN, PTGR2, PTGR3, PTK2, PTP4A2, PTP4A3, PTPN11, PTPN3, PTPRC, PTPRCAP, PTPRN2, PUDP, PUS1, PUS7, PVRIG, PWP2, PXYLP1, PYCR1, PYCR3 (PMID 23649840)
- PYM1, QKI, QTMAN, RAB10, RAB20, RAB27B, RAB29, RAB33A, RAB3D, RAB8B, RABEPK, RABGAP1L, RABL3, RAC2, RACK1, RAD23B, RAI1, RAN, RANGRF, RASA3, RASA4, RASGRP1, RASSF5, RBFA, RBM12, RBM15B, RBM25, RBM47, RCC1, RCN2, RCSD1, RDH11, REEP5, REPS2, RFT1, RFX5, RGS13, RGS14, RGS2, RHOBTB3, RHOF, RHOH, RIOX2, RIPOR2, RNASET2, RNF125, RNF145, RNF157, RNF19A, RNF26, RNGTT, ROBO1, ROR1, RORA, RPAIN, RPIA, RPL10, RPL17, RPL22L1, RPL23, RPL37, RPL37A, RPL5, RPL7, RPRD1A, RPS4Y1, RPS6KA3, RPUSD4, RREB1, RRP15, RRP1B, RRS1, RSAD1, RSBN1, RSKR, RSL1D1, RSRC1, RSU1, RTKN, RTN4, RTN4IP1, RUFY2, RUVBL1, RWDD1, S100A4, SACM1L, SAMHD1, SAPCD2, SCAF4, SCAMP1, SCARB1, SCD, SCFD2, SCLT1, SCO2, SDF2L1, SEC62, SEH1L, SELENOT, SELL, SELPLG, SEMA6D, SENP5, SEPHS1, SEPTIN11, SEPTIN6, SERBP1, SERPINB9, SETBP1, SETD6, SFPQ, SFXN1, SFXN4, SGMS2, SGPP2, SH2B3, SH2D3C, SH3KBP1, SH3PXD2A, SH3RF1, SHANK2, SHB, SIAH2, SIRPB1, SIRPD, SIRPG, SLAIN1, SLC16A1, SLC16A14, SLC16A6, SLC16A9, SLC17A9, SLC18B1, SLC19A1, SLC25A11, SLC25A15, SLC25A23, SLC25A32, SLC25A33, SLC25A36, SLC25A37, SLC25A43, SLC25A53, SLC27A5, SLC29A2, SLC2A1, SLC30A7, SLC31A1, SLC33A2, SLC35F2 (PMID 23649840)
- SLC35F3, SLC35G1, SLC38A1, SLC38A5, SLC39A10, SLC39A11, SLC39A14, SLC39A4, SLC45A3, SLC4A7, SLC51B, SLC7A5, SLC7A7, SLCO4A1, SLCO5A1, SMAD2, SMARCA4, SMIM12, SMIM14, SMS, SMYD2, SNHG12, SNHG3, SNHG4, SNORA21, SNORD104, SNORD89, SNRPD1, SNRPD2, SNU13, SNUPN, SNX20, SNX25, SNX5, SP100, SP3P, SPARC, SPART, SPATA24, SPATS2L, SPCS3, SPIC, SPN, SPRED2, SPRY2, SPTBN1, SPTLC3, SQLE, SQSTM1, SRD5A3, SREBF1, SRI, SRM, SRP72, SRR, SRSF1, SRSF11, SRSF2, SRSF3, SRSF5, SS18L2, SSB, SSTR2, SSU72, ST3GAL1, ST3GAL2, ST3GAL6, ST6GAL1, ST6GALNAC4, ST8SIA4, STAMBPL1, STARD13, STAT3, STAT6, STAU2, STC1, STEAP1, STEAP3, STIP1, STS, STX11, SUB1, SUCLG2, SUGT1, SUMO3, SUSD3, SYK, SYMPK, SYNCRIP, SYNPO, SYPL1, SYTL3, TACC2, TACSTD2, TAF5L, TAF9B, TAGLN2, TANK, TAP2, TARBP1, TASOR2, TBC1D16, TBC1D27P, TBL1X, TBL1XR1, TBL2, TBL3, FASTKD4, TCERG1, TCF3, TCF4, TDP1, TDRD9, TES, TFDP1, TGFB1, TGIF2, THAP12, THAP4, THEM4, THNSL1, THOC6, TIA1, TIMM13, TINAG, TKT, TLCD3A, TLR10, TLR4, TM4SF4, TM9SF3, TMBIM4, TMED10, TMED2, TMEM123, TMEM147, TMEM14A, TMEM156, TMEM177, TMEM200A, TMEM203, TMEM223, TMEM38A, TMEM50B, TMEM70, TMEM97, TMPO, TMTC1, TMTC2, TMTC4 (PMID 23649840)
- TMX1, TNFRSF13B, TNFRSF17, TNFRSF19, TNFRSF1B, TNFRSF8, TNFSF10, TNFSF13B, TNIK, TNRC6A, TNS1, TNS3, TOMM20, TOMM22, TOMM5, TOP2B, TOR1AIP1, TP63, TPCN1, TPD52, TPK1, TPM3, TRABD2A, TRAF1, TRAF3, TRAF3IP3, TRAF5, TRAK1, TRAM1, TRAP1, TRDMT1, TRERF1, TRIB1, TRIB2, TRIM13, TRIM14, TRIM27, TRIM31, TRIP13, TRMT10C, TSC22D1, TSEN2, TSR1, EMC2, TTC39C, TTLL12, TUBB, TWF1, TWNK, TXLNGY, U2SURP, UBAP2L, UBE2G1, UBE2G2, UBE2J1, UBE2K, UBE2N, UBE3C, UCHL5, UGGT2, UGT2A3, UNC13C, URB2, URI1, USP3, UST, UTP15, UTP20, UTP6, VANGL1, VAPA, VARS1, VCAM1, VDAC1, VGLL4, VKORC1L1, VPS13A, VPS36, WDFY4, WDR12, WDR18, WDR3, WDR36, WDR4, WDR46, WDR72, WDR77, WDR82, WDR89, WIPF1, WNT10A, WSB1, WTAP, WWC1, WWOX, XIRP2, XRCC5, XRCC6, XXYLT1, YRDC, YWHAE, ZBTB18, ZBTB24, ZBTB32, ZBTB47, ZC3H15, ZC3H4, ZC3HAV1L, ZCCHC2, ZCCHC7, ZDHHC14, ZDHHC2, ZDHHC21, ZFAS1, ZHX2, ZMYM3, ZNF146, ZNF22, ZNF341, ZNF423, ZNF589, ZNF593, ZNF639, ZNF652, ZNF804A, ZNHIT6, ZNRF3, ZRANB3 (PMID 23649840)
- BLM, CCDC51, CHAF1A, CHAF1B, CLN8, CPT2, FZD1, GCH1, HBP1, ID3, INTS15, ISG20L2, KIF20A, KLF6, LHX2, LRRC47, MCM10, MPZL1, MRM2, MSH6, PLEKHF1, PUS3, RAP2B, RBM34, RFC1, RNF113A, SDC1, SDHAF1, SGK1, SLBP, TFEC, TIPIN, TMEM185B, TOR1A, TRIM26, TRIM32, TRIM38, UTP3, ZFP36L1, ZNF202, ZNF232, ZNF45, ZNF544 (PMID 24211769)
- BCAS3, FHIT, GNMT, HMOX1, MAT1A, SMYD3, TRAPPC9 (PMID 22100608)
- FAM20A, HNF4A, MYC, NTHL1 (PMID 21527772)
- BIRC5 (PMID 30581319)
- CDX2 (PMID 16990345)
- CHKA (PMID 29110037)

Methyl Methanesulfonate results in increased expression of protein:
- H2AX, TP53 (PMID 32087850)
- MDM2, PPM1D (PMID 25078064)
- GEN1 (PMID 24980922)

Methyl Methanesulfonate results in increased methylation of protein:
- HBA1, HBA2, HBB (PMID 15655799)

Methyl Methanesulfonate results in increased activity of protein:
- HSF1 (PMID 34170685)
- TP53 (PMID 20655369)

Methyl Methanesulfonate results in decreased expression of protein:
- DNMT1 (PMID 11912126)

Methyl Methanesulfonate results in increased degradation of protein:
- DNMT1 (PMID 11912126)

Methyl Methanesulfonate results in increased phosphorylation of protein:
- H2AX (PMID 34510228)

Methyl Methanesulfonate results in increased alkylation of protein:
- MGMT (PMID 8823159)

Methyl Methanesulfonate results in increased mutagenesis of gene:
- TK1 (PMID 32087850)

Interactions in context:
- ALKBH2 mutant form results in increased susceptibility to Methyl Methanesulfonate (PMID 26208482)
- APEX1 protein mutant form results in increased susceptibility to Methyl Methanesulfonate (PMID 17259346)
- APEX1 protein results in decreased susceptibility to Methyl Methanesulfonate (PMID 12231548)
- Methyl Methanesulfonate results in increased phosphorylation of and results in increased activity of ATF2 protein (PMID 12663670)
- Folic Acid inhibits the reaction [Methyl Methanesulfonate results in increased expression of BAK1 mRNA] (PMID 30581319)
- [Folic Acid co-treated with Methyl Methanesulfonate] results in increased expression of BCL2 mRNA (PMID 30581319)
- [Folic Acid co-treated with Methyl Methanesulfonate] results in decreased expression of BIRC5 mRNA (PMID 30581319)
- [Folic Acid co-treated with Methyl Methanesulfonate] results in decreased expression of CCNA2 mRNA (PMID 30581319)
- Methyl Methanesulfonate inhibits the reaction [TRIM28 protein binds to CDKN1A promoter] (PMID 17079232)
- Methyl Methanesulfonate inhibits the reaction [ZNF350 protein binds to CDKN1A promoter] (PMID 17079232)
- TP53 protein affects the reaction [Methyl Methanesulfonate results in increased expression of CDKN1A mRNA] (PMID 17079232)
- Methyl Methanesulfonate inhibits the reaction [Decitabine results in increased expression of CDX2 mRNA] (PMID 16990345)
- [Folic Acid co-treated with Methyl Methanesulfonate] results in increased expression of DDIT3 mRNA (PMID 30581319)
- [Folic Acid co-treated with Methyl Methanesulfonate] results in increased expression of GADD45A mRNA (PMID 30581319)
- Methyl Methanesulfonate results in increased phosphorylation of and results in increased expression of JUN protein (PMID 16061660)
- pyrazolanthrone inhibits the reaction [Methyl Methanesulfonate results in increased phosphorylation of JUN protein] (PMID 16061660)
- [BIX 02188 results in decreased activity of MAPK7] which results in increased susceptibility to Methyl Methanesulfonate (PMID 22008504)
- MAPK7 results in decreased susceptibility to Methyl Methanesulfonate (PMID 22008504)
- MGMT mutant form results in increased susceptibility to Methyl Methanesulfonate (PMID 26208482)
- MGMT protein results in decreased susceptibility to Methyl Methanesulfonate (PMID 15833865)
- methoxyamine promotes the reaction [MPG protein results in increased susceptibility to Methyl Methanesulfonate] (PMID 15299078)
- MPG mutant form results in increased susceptibility to Methyl Methanesulfonate (PMID 26208482)
- MPG protein results in decreased susceptibility to Methyl Methanesulfonate (PMID 16288039)
- MPG protein results in increased susceptibility to Methyl Methanesulfonate (PMID 15299078, 34196753)
- OGG1 protein results in increased susceptibility to Methyl Methanesulfonate (PMID 34196753)
- PARP1 protein affects the susceptibility to Methyl Methanesulfonate (PMID 19111594)
- Cadmium Chloride inhibits the reaction [Methyl Methanesulfonate results in increased expression of and results in increased activity of TP53 protein] (PMID 10531375)
- Cadmium inhibits the reaction [Methyl Methanesulfonate results in increased expression of and results in increased activity of TP53 protein] (PMID 10531375)
- [Folic Acid co-treated with Methyl Methanesulfonate] results in decreased expression of TP53 mRNA (PMID 30581319)
- Methyl Methanesulfonate results in increased expression of and results in increased activity of TP53 protein (PMID 10531375)
- Methyl Methanesulfonate results in increased phosphorylation of and results in increased activity of TP53 protein (PMID 25078064)
- TP53 gene mutant form results in increased susceptibility to Methyl Methanesulfonate (PMID 25595616)
- XRCC1 mutant form results in increased susceptibility to Methyl Methanesulfonate (PMID 26208482)
- XRCC4 results in decreased susceptibility to Methyl Methanesulfonate (PMID 21785230)

Effects on cell and tissue processes:
- Methyl Methanesulfonate results in increased apoptotic process, in Breast, Cell Line, Tumor (PMID 15817572)
- [Oxygen deficiency results in decreased base-excision repair] which results in increased susceptibility to Methyl Methanesulfonate, in Colon, Cell Line, Tumor (PMID 25030372)
- Folic Acid affects the reaction [Methyl Methanesulfonate results in decreased cellular metabolic process], in MCF-7 Cells (PMID 30581319)
- Methyl Methanesulfonate affects cellular metabolic process, in Lymphocytes, Cell Line (PMID 32087850)
- Methyl Methanesulfonate results in decreased cellular metabolic process, in MCF-7 Cells (PMID 30581319)
- Methyl Methanesulfonate results in increased cellular response to DNA damage stimulus, in Leukocytes (PMID 32679257)
- Methyl Methanesulfonate results in increased cellular response to DNA damage stimulus, in Saliva, Leukocytes (PMID 33787950)
- Methyl Methanesulfonate results in increased cellular response to DNA damage stimulus, in Hepatocytes, Cell Line, Transformed, Spheroids, Cellular (PMID 34762139)
- [Mitomycin results in decreased cellular response to toxic substance] which results in decreased susceptibility to Methyl Methanesulfonate, in Keratinocytes (PMID 29502735)
- [Mitomycin results in decreased cellular response to toxic substance] which results in decreased susceptibility to Methyl Methanesulfonate, in Fibroblasts (PMID 29502735)
- Methyl Methanesulfonate affects chromosome organization, in Leukocytes (PMID 32679257)
- [Enzymes and Coenzymes results in increased susceptibility to Methyl Methanesulfonate] which results in increased DNA catabolic process, in Lymphoid Progenitor Cells, Cell Line, Tumor (PMID 34196753)
- Methyl Methanesulfonate results in increased DNA catabolic process, in Lymphoid Progenitor Cells, Cell Line, Tumor (PMID 34196753)
- [Methyl Methanesulfonate results in increased DNA catabolic process] which results in increased alkylation of Purines, in Lymphoid Progenitor Cells, Cell Line, Tumor (PMID 34196753)
- [Methyl Methanesulfonate results in increased DNA catabolic process] which results in increased alkylation of Pyrimidines, in Lymphoid Progenitor Cells, Cell Line, Tumor (PMID 34196753)
- [MPG protein results in increased susceptibility to Methyl Methanesulfonate] which results in increased DNA catabolic process, in Lymphoid Progenitor Cells, Cell Line, Tumor (PMID 34196753)
- [OGG1 protein results in increased susceptibility to Methyl Methanesulfonate] which results in increased DNA catabolic process, in Lymphoid Progenitor Cells, Cell Line, Tumor (PMID 34196753)
- Methyl Methanesulfonate results in increased DNA catabolic process, endonucleolytic, in MCF-7 Cells (PMID 31957441)
- Methyl Methanesulfonate results in increased DNA catabolic process, endonucleolytic, in Hep G2 Cells (PMID 31957441)
- Methyl Methanesulfonate affects DNA repair, in Spleen, Leukocytes, Cell Line (PMID 23649840)
- INS protein promotes the reaction [Methyl Methanesulfonate results in increased micronucleus organization], in HL-60 Cells (PMID 32305330)
- Methyl Methanesulfonate promotes the reaction [INS protein results in increased micronucleus organization], in HL-60 Cells (PMID 32305330)
- Methyl Methanesulfonate results in increased micronucleus organization, in B-Lymphocytes, Cell Line, Transformed (PMID 29110037)
- Methyl Methanesulfonate results in increased micronucleus organization, in HL-60 Cells (PMID 32305330)
- Methyl Methanesulfonate results in increased micronucleus organization, in Lymphocytes, Cell Line (PMID 32087850)
- Methyl Methanesulfonate results in increased micronucleus organization, in Hepatocytes, Cell Line, Transformed, Spheroids, Cellular (PMID 34762139)
- Methyl Methanesulfonate results in increased micronucleus organization, in Bone Marrow, Mesenchymal Stem Cells, Cells, Cultured (PMID 35568224)
- Methyl Methanesulfonate affects negative regulation of cell population proliferation, in Spleen, Leukocytes, Cell Line (PMID 23649840)
- Methyl Methanesulfonate results in increased negative regulation of cell population proliferation, in Lymphoid Progenitor Cells, Cell Line, Tumor (PMID 34196753)
- Methyl Methanesulfonate results in increased negative regulation of mitotic cell cycle, in B-Lymphocytes, Cell Line, Transformed (PMID 29110037)
- Methyl Methanesulfonate results in increased nuclear envelope budding, in Bone Marrow, Mesenchymal Stem Cells, Cells, Cultured (PMID 35568224)
- Methyl Methanesulfonate affects positive regulation of cell death, in Spleen, Leukocytes, Cell Line (PMID 23649840)
- Methyl Methanesulfonate results in increased positive regulation of cell death, in Colon, Cell Line, Tumor (PMID 25030372)
- Methyl Methanesulfonate results in increased positive regulation of cell death, in Fetus, Lung, Fibroblasts, Cell Line (PMID 21215799)
- Methyl Methanesulfonate results in increased positive regulation of cell death, in Neural Stem Cells, Cell Line, Tumor (PMID 21215799)
- Oxygen deficiency promotes the reaction [Methyl Methanesulfonate results in increased positive regulation of cell death], in Colon, Cell Line, Tumor (PMID 25030372)
- Resveratrol inhibits the reaction [Methyl Methanesulfonate results in increased positive regulation of cell death], in Fetus, Lung, Fibroblasts, Cell Line (PMID 21215799)
- Methyl Methanesulfonate results in increased positive regulation of DNA damage response, signal transduction by p53 class mediator, in Connective Tissue, Cell Line, Tumor (PMID 25078064)
